Regulon: BirA regulon
Species: Pseudomonas aeruginosa PAO1
Database: RegPrecise 3
Biological process: Biotin biosynthesis
Effector: Biotin
Regulator family: BirA
Regulator locus tag: PA4280
Regulog: BirA - Pseudomonadaceae
Regulator type: Transcription factor
Regulation mode: repressor
Size: 5 genes in 1 operons
Method: comparative genomics reconstruction; positions are relative to the first gene's start codon

Regulated operons:
- bioB-bioF-bioH-bioC-bioD. Site: ATGTAGTCC-(14)-GGTTGACAG at -129 (score 7.5). Genes: bioB (PA0500): Biotin synthase (EC 2.8.1.6); bioF (PA0501): 8-amino-7-oxononanoate synthase (EC 2.3.1.47); bioH (PA0502): hypothetical protein; bioC (PA0503): Biotin synthesis protein bioC; bioD (PA0504): Dethiobiotin synthetase (EC 6.3.3.3).
